Curated chemical-gene interactions, Comparative Toxicogenomics Database
Organism: Homo sapiens

The compound results in increased expression of protein modified form:
- PARP1 (PMID 32668280)

Effects on cell and tissue processes:
- the compound results in increased mitochondrial depolarization, in Neuroglia, Cell Line, Tumor (PMID 32668280)
- the compound results in increased negative regulation of cell population proliferation, in Neuroglia, Cell Line, Tumor (PMID 32668280)
- the compound results in increased negative regulation of mitotic cell cycle, in Neuroglia, Cell Line, Tumor (PMID 32668280)
- the compound results in increased positive regulation of apoptotic process, in Neuroglia, Cell Line, Tumor (PMID 32668280)
- the compound results in increased positive regulation of cytolysis, in Neuroglia, Cell Line, Tumor (PMID 32668280)

Compound: darapladib (MeSH C529040)
